Ortholog: [cytochrome c]-lysine N-methyltransferase
KEGG ortholog K18804
Symbol: CTM1
EC: 2.1.1.59

Reactions catalysed:
  Protein lysine + S-Adenosyl-L-methionine <=> Protein N6-methyl-L-lysine + S-Adenosyl-L-homocysteine (R03875)
  S-Adenosyl-L-methionine + Protein N6-methyl-L-lysine <=> S-Adenosyl-L-homocysteine + Protein N6,N6-dimethyl-L-lysine (R04866)
  S-Adenosyl-L-methionine + Protein N6,N6-dimethyl-L-lysine <=> S-Adenosyl-L-homocysteine + Protein N6,N6,N6-trimethyl-L-lysine (R04867)

Pathways:
  Lysine degradation (map00310)
  Metabolic pathways (map01100)

Functional classification:
  Enzymes > 2. Transferases > 2.1  Transferring one-carbon groups > 2.1.1  Methyltransferases > 2.1.1.59  [cytochrome c]-lysine N-methyltransferase

Genes in model organisms:
  Saccharomyces cerevisiae (budding yeast): CTM1

Cross-references:
  GO: 0000277

References:
  Polevoda B et al. Cytochrome c methyltransferase, Ctm1p, of yeast. J Biol Chem 275:20508-13 (2000) doi:10.1074/jbc.M001891200
